A KEGG ortholog group

Pathways
Nucleocytoplasmic transport (map03013)

Functional classification
KEGG Orthology (KO) > Brite Hierarchies > Protein families: genetic information processing > Messenger RNA biogenesis
Messenger RNA biogenesis > Eukaryotic type > mRNA surveillance and transport factors > Transport factors > Ran-mediated transport factors

The ortholog described above: exportin-7
KEGG ortholog K18460
Symbol: XPO7, EXP7

Genes in model organisms
Homo sapiens (human): XPO7
Mus musculus (house mouse): Xpo7
Drosophila melanogaster (fruit fly): Ranbp16
Caenorhabditis elegans (nematode): C35A5.8
Arabidopsis thaliana (thale cress): AT5G06120
Rattus norvegicus (rat): Xpo7
Danio rerio (zebrafish): xpo7
Oryza sativa japonica (Japanese rice): 4324273, 4333453

Cross-references
GO: 0005049
TC: 1.I.1.1.3

References
Mingot JM et al. Exportin 7 defines a novel general nuclear export pathway. EMBO J 23:3227-36 (2004) doi:10.1038/sj.emboj.7600338
